Candidate Homo sapiens genes, from OCR of the figure and alias matching: C1R, C1S, C4B, APOE, TIMP1, MMP9

Caption: The putative pathophysiological mechanisms leading to the incidence of amyloid-related imaging abnormalities (ARIAs) in the brains of patients with Alzheimer’s disease (AD). a The schematic diagram shows the occurrence of ARIA by the classical complement cascade in the vasculature. Anti-amyloid monoclonal antibodies (MABs) induce the formation of C1 complex. The C1 complex disrupts the blood brain barrier (BBB) by forming the membrane attack complex (MAC) C5b-9 through multiple complement signaling pathways. b The schematic diagram shows the incidence of ARIA by the FcR-mediated signaling pathways in the brain. During the removal process of Aβ aggregates by antibodies, detritus, such as soluble Aβ, is transported towards the BBB by ApoE. This transported Aβ contributes to the formation of cerebral amyloid angiopathy (CAA). The antibody-mediated clearance of formed CAA not only damages the BBB but also activates macrophages through the FcR-mediated signaling pathway. The activated macrophages induce inflammatory signaling, such as tissue inhibitor of metalloproteinases-1 (TIMP1) and matrix metallopeptidase 9 (MMP9), leading to an increased recruitment of monocytes around the BBB. The BBB is damaged by this inflammatory response
Paper: Second-generation anti-amyloid monoclonal antibodies for Alzheimer’s disease: current landscape and future perspectives. Byeong-Hyeon Kim, et al. Transl Neurodegener. 2025;14(NA). PMC11771116, F3
Pathway figure: Putative pathophysiological mechanisms leading to the incidence of amyloid-related imaging abnormalities (ARIAs) in the brains of patients with Alzheimer’s disease (AD)
